KLK10 (kallikrein-related peptidase 10)
Signalling relations curated in SPIKE. Organism: Homo sapiens.

Member of: Kallikreins (family)
Upstream: MIR224 inhibits (-) KLK10. Luciferase activity assay [White 2010, PMID 20354523]
Interacts with: RIF1 (Y2H) [PMID 17145710]; LRIF1 (Y2H) [PMID 16169070]